STAT3 signaling pathway
Advances in the study of CCT3 in malignant tumors: A review. Yun-Feng Bai, et al. Medicine (Baltimore). 2025 Feb 07;104(6). PMC11813047, F1

STAT3 signaling pathway. IL-6 is a cytokine that can activate STAT3 through the classical IL-6–JAK pathway; Src is a proto-oncogene, a non-receptor tyrosine kinase that can directly activate STAT3 independently of JAK; and abnormally activated Src relies on the activated STAT3 to play an oncogenic role. STAT3 = signal transducer and activator of transcription 3

Text mining of the figure suggests these Homo sapiens genes: IL6, STAT3, SRC
